Reaction class: C1c-C1y:N1a+*-*+O1a:C1b+C6a-C1x+C2y; C6a-C1x:O6a+O6a+*-*+*+N1y:C1b-C1x; C6a-C2y:O6a+O6a+*+*-*+*+N1y+N2x:C1c-C1y; N1a-N1y:C1c+*+*+*-*+C1x+C1x+C2y:*-*
KEGG reaction class RC02151 (atom-type changes at the reaction centre, the different atoms and the matched atoms)

## Substrate-product pairs
- L-Aspartate / Peganine

## Reactions
- N-Acetylanthranilate + L-Aspartate <=> Peganine (R08478)
